SERPIND1: innate immunity interactions
Curated in InnateDB. Organism: Homo sapiens.

- APP interacts with SERPIND1 (physical association). protein array, PMID 21832049
- Complex of 103 interactors (physical association). anti bait coimmunoprecipitation, peripheral blood, PMID 22278372